Increased Tenascin C, Osteopontin and HSP90 Levels in Plasmatic Small Extracellular Vesicles of Pediatric ALK-Positive Anaplastic Large Cell Lymphoma: New Prognostic Biomarkers?
PMC7915848

Automatic matches of the figure's words to Homo sapiens gene names (unchecked): NRP2, PTX3, C9, TNFAIP6, VEGFA, VCAN, FBLN1, OMD, VTN, TP53, FAM20A, B4GALT2, HSP90AA1, CAV1, TNC, APP, PTK2, ITGB1, HSP90B1, NCAM1, GANAB, SPP1, RPS15A, EGFR, RPS27A, JUN, HSP90AB1, C4BPB, HNRNPA1, LBP, STAT3, CRP, NAP1L1, SAA1
